The possible functions of the  Arabidopsis ANP1 and tobacco NPK1 MAPK pathways
Connecting oxidative stress, auxin, and cell cycle regulation  through a plant mitogen-activated protein kinase pathway. Heribert Hirt. Proc Natl Acad Sci U S A. 2000 Mar 14;97(6):2405-2407. PMC33972, Figure 2

Schematic illustration of the possible functions of the Arabidopsis ANP1 and tobacco NPK1 MAPK pathways. (A) Cold and H2O2 activate the AtMPK3 and AtMPK6 pathway through either an unknown MAPKKK or ANP1, respectively (). ANP1 activation results in induction of stress-inducible genes and inhibition of auxin-inducible genes. Auxin stimulates auxin-inducible gene expression by an independent pathway. (B) Mitotic regulation of the cell cycle is mediated by the NPK1 pathway, which also consists of the MAPKK Q and MAPK R (). NACK1, a kinesin-like protein, is an upstream activator of NPK1 ().

Candidate Homo sapiens genes, from OCR of the figure and alias matching: MAP2K6, MAP2K5, MAP2K3, MAPK12, MAP2K7, MAP2K4, MAPK9, MAPK13, MAPK8, MAPK1, MAPK3, MAPK14, MAPK10, MAPK11
